Primary Respiratory Chain Disease Causes Tissue-Specific Dysregulation of the Global Transcriptome and Nutrient-Sensing Signaling Network
Primary Respiratory Chain Disease Causes Tissue-Specific Dysregulation of the Global Transcriptome and Nutrient-Sensing Signaling Network. Zhe Zhang, et al. PLoS One. 2013;8(7):e69282. PMC3722174, Figure 8

(A) Integrated overview modeling general interactions between central nutrient-sensing signaling pathways. Arrows and bars convey activating and inhibiting effects, respectively. TFs, physiologic signals, and drugs known to modulate this pathway are indicated in green, blue, and purple font, respectively. “P” indicates pathway components whose activity is modulated by phosphorylation. Red boxes detail physiologic effects. (B) Oligomycin-based pharmacologic RC inhibition in human FCLs alters mTORC1 and AMPK pathway activities. To confirm primary mitochondrial RC dysfunction was sufficient to alter mTORC1 signaling, FCLs from a healthy individual were treated in DMEM medium containing 20% fetal bovine serum for 24 hours and either low (1 g/L or 5 mMol) or high (4.5 g/L or 25 mMol) glucose, with either the complex V inhibitor, Oligomycin, (“O”, 5 uMol), an AMPK activator, AICAR (“A”, 2 mMol), or the mTORC1 inhibitor, rapamycin (“R”, 100 nMol). Regardless of glucose concentration, expression of a standard readout of mTORC1 pathway activity, phospho-S6 protein level, was reduced by oligomycin treatment, while increased phospho-AMPK expression was evident in high glucose media. (C) Oligomycin-based alteration of mTORC1 and AMPK pathway activities is dose- and nutrient-dependent. The same control FCLs as in (B) were treated for 24 hours in either low (1 g/L or 5 mMol) or high (4.5 g/L or 25 mMol) glucose media with oligomycin in doses ranging from 0.25 uMol to 5 uMol. A general trend is evident of overall reduced phospho-S6 and phospho-AMPK at increasing doses of oligomycin. See also Fig. S13 in . (D) Pharmacologic RC inhibition increases FOXO1 expression in high-glucose conditions. FCLs were treated for 24 hours in either low (1 g/L or 5 mMol) or high (4.5 g/L or 25 mMol) glucose media with a RC inhibitor targeting either complex I (rotenone, 0.1 uMol), III (antimycin A, 0.5 uMol), or V (oligomycin, 1 uMol). As expected, FOXO1 expression was inhibited by high-glucose media. All three RC inhibitors increased FOXO1 relative expression in high-glucose conditions, whereas FOXO1 expression was decreased by oligomycin in low-glucose media. (E–F) Integrated view of detailed gene and sub-gene level transcriptional alterations in RC disease among central nutrient-sensing signaling network modulators. Their major downstream targets and pathways were presented in separated plots. An overall inverse expression pattern is evident in RC disease between (E) skeletal muscle and (F) FCL.

Possible Homo sapiens genes, matched automatically to the figure's text: IRS1, PDK1, RHEB, AKT1, TSC1, FOXO1, SIRT1, NRF1, TFAM, LARGE1, HIF1A
